A biochemical reaction

Equation
S-Adenosyl-L-methionine + Naringenin <=> S-Adenosyl-L-homocysteine + Sakuranetin

Compounds
  S-Adenosyl-L-methionine (C00019, C15H22N6O5S)
  S-Adenosyl-L-homocysteine (C00021, C14H20N6O5S)
  Naringenin (C00509, C15H12O5)
  Sakuranetin (C09833, C16H14O5)

Substrate-product pairs
  S-Adenosyl-L-methionine / S-Adenosyl-L-homocysteine (RC00003)
  Naringenin / Sakuranetin (RC00392)

Pathways
  Flavonoid biosynthesis (map00941)
  Biosynthesis of secondary metabolites (map01110)

Name of this reaction: S-adenosyl-L-methionine:(2S)-5,7,4'-trihydroxyflavanone 7-O-methyltransferase
KEGG reaction R09791

Enzymes
  naringenin 7-O-methyltransferase (EC 2.1.1.232)

Orthologs
  naringenin 7-O-methyltransferase (NOMT, K22440)

Cross-references
  RHEA: 31542
